# EIF4E
Organism: Homo sapiens

Complexes listed under this subunit:
- EIF4E, EIF4EBP2 [PDB; PDB:3am7]
- MNK1-eIF4F complex: EIF4E, EIF4A1, EIF4G1, MKNK1 [CORUM; PMID 9878069]
- MNK1-eIF4F complex: EIF4E, EIF4A1, EIF4G2, EIF4G1, MKNK1 [Compleat; PMID 9878069]
- EIF4E x4 [PDB; PDB:8sx4, PDB:8qm4, PDB:9don, PDB:8qm8, PDB:7meu, PDB:4tpw, PDB:8qm7, PDB:5zk7]
- EIF4E x2, EIF4G1 x2 [PDB; PDB:4aza, PDB:5zk5, PDB:5t46, PDB:5eir, PDB:5ehc, PDB:2w97, PDB:5ei3]
- EIF4E x2, EIF4EBP1 x2 [PDB; PDB:1wkw, PDB:4ued, PDB:2v8x, PDB:5ekv, PDB:2v8y, PDB:3u7x, PDB:2v8w]
- eIF4F: EIF4E1B, MIF4GD, EIF4G3, EIF4E, EIF4A3, EIF4A1, EIF4G2, EIF4G1, EIF4A2 [Compleat; PMID 8336723]
- RNA-induced silencing complex: EIF4E, DDX6, TARBP2, SND1, DCP2, LIMD1, AGO2, DICER1 [Compleat; PMID 15973356]
- eIF4F_complex: EIF4E, EIF4G1, EIF4A2 [ComplexPortal, SIGNOR; PMID 14755292, 29169064, 19239892; PDB:2w97, PDB:4aza]
- eIF4E-CYFIP1-FMRP translational repressor complex: EIF4E, FMR1, CYFIP1 [ComplexPortal; PMID 26013047, 14755292, 18805096]
- Eukaryotic translation initiation factor 4F, EIF4A2 and EIF4G3 variant: EIF4G3, EIF4E, EIF4A2 [ComplexPortal; PMID 14755292, 29169064, 19239892]
- Eukaryotic translation initiation factor 4F, EIF4A1 and EIF4G3 variant: EIF4G3, EIF4E, EIF4A1 [ComplexPortal; PMID 14755292, 29169064, 19239892]
- Eukaryotic translation initiation factor 4F, EIF4A1 and EIF4G1 variant: EIF4E, EIF4A1, EIF4G1 [ComplexPortal; PMID 14755292, 29169064, 19239892; PDB:2w97, PDB:4aza]
- eukaryotic translation initiation factor 4F complex: EIF4G3, EIF4EBP3, EIF4E, EIF4B, EIF4A1, EIF4G2, EIF4G1, EIF4A2, EIF4H [Compleat; PMID 8521730, 9516461, 3469651, 9857202, 11943866, 9593750, 9418880, 2390971, 9168945]
- EGF-Ncore: SMAD7, AXIN1, INPPL1, MTSS1, SMAD6, SPAG9, ELP1, FYN, EIF4E, PRKCA, PRKACA, FLNA, CBL, DUSP1, PEBP1, ARRB1, GSK3B, DUSP3, IRAK1, PTEN, PPP2R2A, SIRPA, MDM2, DUSP2, PTPN11, DUSP4, DUSP8, MAPK8IP2, GAB1, PEA15, TAB1, STK11, DUSP5, DUSP6, KSR2, SH3RF1, KSR1, DUSP19, CNKSR2, INPP5D, CNKSR1, LRIG1, DUSP9, WDR83, DUSP16, DUSP22, MBIP, PAK1IP1, TAB2, DAXX, LAMTOR3, MAPK8IP3, SHOC2, MAPK8IP1, SNX9, DUSP10 [Compleat]